p-Phenolsulfonic acid
KEGG compound C12849
Also called: p-Hydroxybenzenesulfonic acid; Phenolsulfonic acid; 4-Sulfophenol

## Properties
* Formula: C6H6O4S
* Exact mass: 173.9987
* Mol weight: 174.18

## Comment
* Same as: D01403

## Cross-references
* CAS: 98-67-9
* PubChem: 583238
* NIKKAJI: J4.956E
